Relations of Homo sapiens PAOX in Comparative Toxicogenomics Database, through Pathway Commons

PAOX is affected by Arsenic [PMID 25304211]; Arsenic Trioxide [PMID 15761015]; Selenium [PMID 19244175]; Vitamin E [PMID 19244175]; aflatoxin B1 [PMID 27153756]; benzo[a]pyrene [PMID 27901495, 32234424]; cisplatin [PMID 27392435]; cyclosporin A [PMID 20106945, 27989131]; diazinon [PMID 22964155]; folic acid [PMID 21867686]; methylmercury chloride [PMID 28001369]; silicon dioxide [PMID 25895662]; sulforaphane [PMID 31838189]; sunitinib [PMID 31533062]; testosterone [PMID 33359661]; urethane [PMID 28818685]; valproic acid [PMID 29154799].